Pathway: NAD(+) biosynthesis
Organism: Paraburkholderia phytofirmans (strain DSM 17436 / LMG 22146 / PsJN) (Burkholderia phytofirmans)

Class: Cofactor biosynthesis

Sub-pathway: NAD(+) from deamido-NAD(+) (ammonia route)
Step 1 of 1: NH(3)-dependent NAD(+) synthetase, gene nadE (Bphyt_4784), UniProt B2TDV9, EC 6.3.1.5
  deamido-NAD(+) + NH4(+) + ATP = AMP + diphosphate + NAD(+) + H(+) [RHEA:21188]
  Function: Catalyzes the ATP-dependent amidation of deamido-NAD to form NAD. Uses ammonia as a nitrogen source.
  Evidence for the pathway: by sequence model

Sub-pathway: quinolinate from L-kynurenine
Step 3 of 3: 3-hydroxyanthranilate 3,4-dioxygenase, gene nbaC (Bphyt_1471), UniProt B2T2S5, EC 1.13.11.6
  3-hydroxyanthranilate + O2 = (2Z,4Z)-2-amino-3-carboxymuconate 6-semialdehyde [RHEA:17953]
  Cofactors: Fe(2+)
  Evidence for the pathway: by sequence model
